MNXR195640: N,N-Dimethylglycine:oxygen oxidoreductase (demethylating)

Reaction: formaldehyde + sarcosine + H2O2 = N,N-dimethylglycine + O2 + H2O
Mass and charge balanced.
Compounds:
- formaldehyde (MNXM1364673; chebi:16842), CH2O, charge 0, SMILES [H]C([H])=O
- sarcosine (MNXM300; chebi:57433), C3H7NO2, charge 0, SMILES C[NH2+]CC(=O)[O-]
- H2O2 (MNXM732620; chebi:16240), H2O2, charge 0, SMILES [H]OO[H]
- N,N-dimethylglycine (MNXM464; chebi:58251), C4H9NO2, charge 0, SMILES C[NH+](C)CC(=O)[O-]
- O2 (MNXM735438; chebi:15379), O2, charge 0, SMILES O=O
- H2O (WATER; mnx:WATER), H2O, charge 0, SMILES [H]O[H]
EC numbers: 1.5.3.10 (dimethylglycine oxidase)

The same reaction in each source database:
- MetaCyc DIMETHYLGLYCINE-OXIDASE-RXN: N,N-dimethylglycine + dioxygen + H2O => sarcosine + formaldehyde + hydrogen peroxide
- Rhea 17077: N,N-dimethylglycine + O2 + H2O = sarcosine + formaldehyde + H2O2
- SABIO-RK 1717: H2O + O2 + N,N-Dimethylglycine = H2O2 + Formaldehyde + Sarcosine
- ModelSEED rxn01141 (N,N-Dimethylglycine:oxygen oxidoreductase (demethylating); N,N-dimethylglycine:oxygen oxidoreductase (demethylating); R01564; dimethylglycine oxidase): H2O + O2 + Dimethylglycine = H2O2 + Formaldehyde + Sarcosine
